A glycan

Properties:
- Composition: (GalA6Me)1 (*)2

Reactions:
- this glycan + n H2O <=> n Methanol + Pectic acid (R06250, EC 3.1.1.11)
- n UDP-D-galacturonate <=> n UDP + this glycan (R06278, EC 2.4.1.43)

Classification:
- Compounds with biological roles > Carbohydrates > Polysaccharides > Homopolysaccharides

Name of this glycan: Pectin
KEGG glycan G10591
Also called: (GalA6Me)1 (*)2

Comment:
- The degree of substitution (6Me) is 9.5 ~ 11%.
- Same as: C00714 D02316

Cross-references:
- GlyTouCan: G72929NG
- JCGGDB: JCGG-STR002711
